Candidate Homo sapiens genes, from OCR of the figure and alias matching: SEMA3A, NRP1, PLCG2, FARP2, RHOA, CTNNB1

Caption: Sema3A signaling in bone remodeling. Sema3A increases bone mass by the stimulation of osteoblast differentiation and inhibition of osteoclast differentiation. Same3A regulates osteoblasts through Wnt/β-catenin pathway. Sema3A inhibits osteoclast differentiation through the arresting of PLCγ activation and calcium oscillation. Additionally, the inhibition of RhoA suppresses the migration of osteoclast precursors that are bone marrow-derived monocyte/macrophage precursor cells (BMMs).
Paper: The Role of Semaphorin 3A in Bone Remodeling. Zhenxia Li, et al. Front Cell Neurosci. 2017;11:40. PMC5328970, Figure 3
Pathway figure: Sema3A signaling in bone remodeling
